Regulator: BNC2 (basonuclin zinc finger protein 2)
Species: Homo sapiens
Database: CollecTRI2
Regulator class: DNA-binding transcription factor
Content: signed links from curated resources and from text mining of abstracts (ExTRI2); counts in brackets are statements of an increase or a decrease

Activated targets (1):
- GNAS (GNAS complex locus): ExTRI2; PMID 37377048

Repressed targets (1):
- STRA8 (stimulated by retinoic acid 8): ExTRI2; PMID 25344072

Targets with no sign in the literature, given a positive sign by the database's default rules (2):
- DNMT3L (DNA methyltransferase 3 like): ExTRI2; PMID 25344072
- LARP4 (La ribonucleoprotein 4): ExTRI2; PMID 36730544
